IL20 (Homo sapiens): relations recorded in Comparative Toxicogenomics Database
Gene-to-gene relations here were derived automatically, often by joining two papers through a shared chemical. They need not mean that one gene acts on the other.

IL20 has its expression controlled by EGF [PMID 24758408]; ESR1 [PMID 18310284]; ESR2 [PMID 18310284].
IL20 is affected by 17beta-estradiol [PMID 24758408]; Aflatoxin B2 alpha [PMID 30157460]; Enterolactone [PMID 19167446]; Lactic Acid [PMID 30851411]; N(alpha)-methyl-L-tryptophan [PMID 31054353]; Resveratrol [PMID 19167446]; S-(1,2-dichlorovinyl)-L-cysteine [PMID 35811015]; benzo[a]pyrene [PMID 27901495]; beta-naphthoflavone [PMID 32151702]; coumestrol [PMID 18310284, 19167446]; lipopolysaccharide [PMID 35811015]; patulin [PMID 33217525]; silicon dioxide [PMID 23806026]; tamoxifen [PMID 24758408].